L-lysine biosynthesis via DAP pathway in Staphylococcus aureus (strain COL)

Class: Amino-acid biosynthesis

Sub-pathway: (S)-tetrahydrodipicolinate from L-aspartate
Step 3 of 4: 4-hydroxy-tetrahydrodipicolinate synthase, gene dapA (SACOL1430), UniProt Q5HG25, EC 4.3.3.7
  L-aspartate 4-semialdehyde + pyruvate = (2S,4S)-4-hydroxy-2,3,4,5-tetrahydrodipicolinate + H2O + H(+) [RHEA:34171]
  Regulation: Is not feedback inhibited by lysine.
  Location: Cytoplasm
  Evidence for the pathway: by sequence model
Step 4 of 4: 4-hydroxy-tetrahydrodipicolinate reductase, gene dapB (SACOL1431), UniProt Q5HG24, EC 1.17.1.8
  (S)-2,3,4,5-tetrahydrodipicolinate + NAD(+) + H2O = (2S,4S)-4-hydroxy-2,3,4,5-tetrahydrodipicolinate + NADH + H(+) [RHEA:35323]
  (S)-2,3,4,5-tetrahydrodipicolinate + NADP(+) + H2O = (2S,4S)-4-hydroxy-2,3,4,5-tetrahydrodipicolinate + NADPH + H(+) [RHEA:35331]
  Location: Cytoplasm
  Function: Catalyzes the conversion of 4-hydroxy-tetrahydrodipicolinate (HTPA) to tetrahydrodipicolinate.
  Evidence for the pathway: by sequence model

Sub-pathway: L-lysine from DL-2,6-diaminopimelate
Step 1 of 1: Diaminopimelate decarboxylase, gene lysA (SACOL1435), UniProt Q5HG20, EC 4.1.1.20
  meso-2,6-diaminopimelate + H(+) = L-lysine + CO2 [RHEA:15101]
  Cofactors: pyridoxal 5'-phosphate

Sub-pathway: LL-2,6-diaminopimelate from (S)-tetrahydrodipicolinate (acetylase route)
Step 1 of 3: 2,3,4,5-tetrahydropyridine-2,6-dicarboxylate N-acetyltransferase, gene dapH (SACOL1432), UniProt Q5HG23, EC 2.3.1.89
  (S)-2,3,4,5-tetrahydrodipicolinate + acetyl-CoA + H2O = L-2-acetamido-6-oxoheptanedioate + CoA [RHEA:13085]
  Function: Catalyzes the transfer of an acetyl group from acetyl-CoA to tetrahydrodipicolinate.
  Evidence for the pathway: by sequence model
